A KEGG ortholog group

Functional classification:
* KEGG Orthology (KO) > Brite Hierarchies > Protein families: genetic information processing > Transcription factors
* Transcription factors > Prokaryotic type > Helix-turn-helix > TetR/AcrR family

Name of this ortholog: TetR/AcrR family transcriptional regulator, transcriptional repressor for nem operon
KEGG ortholog K16137
Symbol: nemR

Genes in model organisms:
* Escherichia coli K-12 MG1655: nemR
* Pseudomonas aeruginosa PAO1: PA0839, PA1241, PA2196, PA2766, PA4831

Cross-references:
* COG: COG1309

References:
* Lee C et al. Novel regulatory system nemRA-gloA for electrophile reduction in Escherichia coli K-12. Mol Microbiol 88:395-412 (2013) doi:10.1111/mmi.12192
